MED14: pathway-derived functional interactions
Reactome functional interaction network. Organism: Homo sapiens.

MED14 acts on and is inhibited (-) by [activation, inhibition] TGFB1, TNF, WNT1, WNT10B.
MED14 inhibits (-) and is acted on by [activation, inhibition, same reaction] CEBPA.
MED14 is acted on by [activation] AJUBA.
MED14 is functionally linked, without direction, to [same complex, same reaction, shared input] CREBBP, HELZ2, MED1, NCOA1, NCOA2, NCOA6, RXRA.
MED14 is functionally linked, without direction, to [same complex, shared input] ASH2L, CCNC, CDK8, DPY30, EP300, FAM120B, H3-3A, H3C1, H3C15, H4C1, KDM6A, KMT2D, MED10, MED12, MED13, MED15, MED16, MED17, MED20, MED23, MED24, MED25, MED26, MED27, MED30, MED31, MED4, MED6, MED7, MED8, NCOA3, NCOA4, PAGR1, PAXIP1, PPARG, PPARGC1A, PPARGC1B, RBBP5, THRAP3, WDR5.
MED14 is functionally linked, without direction, to [same complex] CDK19, MED11, MED13L, MED18, MED19, MED21, MED22, MED28, MED29, MED9.
MED14 is functionally linked, without direction, to [same reaction] CARM1, CCND3, CDK4, CEBPB, CHD9, EBF1, PPARA, SMARCD3, TBL1X, TBL1XR1, TGS1.
MED14 is functionally linked, without direction, to [shared input] FABP4, HDAC3, NCOR1, NCOR2.
MED14 is inhibited by (-) [inhibition] CDK5.